Possible Homo sapiens genes, matched automatically to the figure's text: AR, FOXC1

Caption: Illustration of the AR signalling pathway. When A enters into the cell, it is converted into the more potent DHT by 5α-reductase and binds to the ligand-binding pocket of AR forming AR-A and AR-DHT complexes, respectively. Consequently, the AR-A or AR-DHT is translocated into the nucleus with help of other proteins to form the AR-dimer (or AR-DHT dimer, not shown) that is able to bind the ARE region in DNA to regulate the expression of downstream genes thus initiating the transcription of specific protein that exert the androgen effect.
Paper: Is There Room for SERMs or SARMs as Alternative Therapies for Adult Male Hypogonadism?. Vito A. Giagulli, et al. Int J Endocrinol. 2020;2020:9649838. PMC7201459, F2
Pathway figure: Illustration of the AR signalling pathway
